MNXR101366: D malate transport in via proton symport

Reaction: PMF [side 1] + (R)-malate [side 1] = PMF [side 2] + (R)-malate [side 2]
Mass and charge balanced. Transport between compartments.
Compounds:
- PMF (MNXM01; mnx:PMF), H, charge 1, SMILES [H+]
- (R)-malate (MNXM1608; chebi:15588), C4H4O5, charge -2, SMILES O=C([O-])C[C@@H](O)C(=O)[O-]

The same reaction in each source database:
- BiGG MAL_Dt2 (D malate transport in via proton symport): H+ [cytosol] + D-Malate [cytosol] = H+ [extracellular] + D-Malate [extracellular]
- ModelSEED rxn05603 (D-malate transport in via proton symport; MAL_Dt2): H+ [outside] + D-Malate [outside] = H+ [inside] + D-Malate [inside]
